L-histidine degradation into L-glutamate in Shewanella frigidimarina (strain NCIMB 400)

Class: Amino-acid degradation

Sub-pathway: N-formimidoyl-L-glutamate from L-histidine
Step 2 of 3: Urocanate hydratase, gene hutU (Sfri_3953), UniProt Q07W36, EC 4.2.1.49
  4-imidazolone-5-propanoate = trans-urocanate + H2O [RHEA:13101]
  Cofactors: NAD(+)
  Location: Cytoplasm
  Function: Catalyzes the conversion of urocanate to 4-imidazolone-5-propionate.
  Evidence for the pathway: by sequence model
Step 3 of 3: Imidazolonepropionase, gene hutI (Sfri_3955), UniProt Q07W34, EC 3.5.2.7
  4-imidazolone-5-propanoate + H2O = N-formimidoyl-L-glutamate [RHEA:23660]
  Cofactors: Zn(2+), Fe(3+)
  Location: Cytoplasm
  Evidence for the pathway: by sequence model
